Pathway: heme O biosynthesis
Organism: Buchnera aphidicola subsp. Baizongia pistaciae (strain Bp)

Class: Porphyrin-containing compound metabolism

Sub-pathway: heme O from protoheme
Step 1 of 1: Protoheme IX farnesyltransferase, gene cyoE (bbp_413), UniProt Q89AA7, EC 2.5.1.141
  heme b + (2E,6E)-farnesyl diphosphate + H2O = Fe(II)-heme o + diphosphate [RHEA:28070]
  Location: Cell membrane; Multi-pass membrane protein
  Function: Converts heme B (protoheme IX) to heme O by substitution of the vinyl group on carbon 2 of heme B porphyrin ring with a hydroxyethyl farnesyl side group.
  Evidence for the pathway: by sequence model
